Pathway figure: Modulation of ion channels in cancer chemo-resistance
Paper: The modulation of ion channels in cancer chemo-resistance. Jiayu Zhao, et al. Front Oncol. 2022;12:945896. PMC9399684, F2
Possible Homo sapiens genes, matched automatically to the figure's text: TRPV2, GSC, BAD, BAX, CTNNB1, SOX2, NANOG, KLF4, AR, MDM2, CD44
Possible Mus musculus genes, matched automatically to the figure's text: Trpv2, Gsc, Bad, Bax, Ctnnb1, Sox2, Nanog, Klf4, Ar, tm, Mdm2, Cd44

Caption: Ion channels involve in chemo-resistance through cancer stem cell. Blockade of Cav3.2 by either mibefradil or ES inhibits cell proliferation and GSC differentiation. 1B50-1 positive HCCs exhibits tumor-initiating cells property, treatment of the monoclonal antibody of 1B50-1 activates ERK1/2 signaling pathway to result in apoptosis of TICs, thus overcome chemo-resistance. Voltage-gated calcium channels, sodium channels, or BK channels are over-expressed in ovarian CSCs. TM inhibits these ion channels’ currents, and reduces transcription factors of Oct3/4 and SOX2 via β-catenin signaling and ERK1/2 phosphorylation related to stemness and cell growth of ovarian CSCs, therefore abating chemo-resistance. Inhibition of KCa1.1 by its selective blocker of Paxilline can overcome antiandrogen acquired resistance due to MDM2 in human prostate cancer stem cells, meanwhile, this inhibition also overcomes acquired resistance of DOX due to MRP5 in LNCaP stem cells characterized with stemness markers of NANOG, CD44 and KLF4. CBD increases expression of AML-1a which subsequently binds to TRPV2 promoter to enhance transcription, and then induces GSCs differentiation, thus increasing the sensitivity to BCNU by triggering GSCs apoptosis. GSC, glioblastoma stem-like cells; ES, endostatin; Bcl-2, B-cell lymphoma-2; BAD, Bcl-2 associated death promoter; HCC, hepatocellular carcinoma; TICs, tumor-initiating cells; ERK1/2, extracellular regulated protein kinases1/2; DOX, doxorubicin; MRP, multidrug-associated protein; AR, androgen receptors; CBD, cannabidiol; AML, Acute myeloid leukemia; GSC, glioblastoma stem-like cells; BCNU, carmustine; MDM2, murine double minute 2.
